Pathway figure: Different ways to activate NFKB
Paper: Basic Principles and Emerging Concepts in the Redox Control of Transcription Factors. Regina Brigelius-Flohé, et al. Antioxid Redox Signal. 2011 Oct 15;15(8):2335-2381. PMC3166203, FIG. 10
Possible Homo sapiens genes, matched automatically to the figure's text: MYD88, IRAK4, IRAK1, TRAF6, SYK, RELB, TIRAP, TRAF2, TRADD, TRAF5

Caption: Different ways to activate NF-κB. Receptor tyrosine kinases (RTK): upon growth factor binding, RTKs associate forming dimers, are autophosphorylated at multiple tyrosines, and recruit additional signaling proteins. Among recruited proteins is phosphatidyl-inositol-3-kinase (PI3K). In the atypical pathway, PI3K phosphorylates spleen tyrosine kinase (SYK), which in turn phosphorylates IκB at Tyr42, the signal for IκB degradation. Alternatively, PI3K-activated Akt can transduce signals through the typical pathway by directly phosphorylating IκB kinase β (IKKβ). Interleukin-1 receptor-1 (IL-1R1): after binding of IL-1 to the receptor, MyD88 is rapidly recruited and associates to the receptor via interaction of Toll/IL-1 receptor (TIR) domains present in both IL-1R and MyD88. IL-1R-associated kinase 1 (IRAK1) and IRAK4 are recruited to MyD88, where IRAK4 phosphorylates IRAK1, resulting in hyperphosphorylated IRAK1 by autophosphorylation. The kinases dissociate from MyD88. An intermediate cytosolic complex composed of the E3 ligase pellino-1, IRAK1, IRAK2, and IRAK4 is formed, whereas TNF receptor (TNFR)-associated factor 6 (TRAF6) becomes ubiquitinated, which serves as a platform for TGFβ-activated kinase (TAK1). The same complex is formed in TLR signaling (not shown) [reviewed in ref. ()]. TAK1 then activates IKKβ. Toll-like receptors (TLR): with the exception of TLR3 all TLRs similarly to IL-1R activate TAK1 through MyD88, activation of IRAK1 by IRAK4, IRAK1 autophosphorylation, and TRAF6 recruitment. In addition, Toll-receptor-associated activator of interferon (TRIF)-related adaptor molecule (TRAM), TRIF, and TIR-domain-containing adaptor protein (TIRAP) interact with the receptor. If the typical pathway is taken, TRAF6 activates TAK1. If the signal enters the alternative pathway, NIK1 becomes activated. NIK1 directly phosphorylates IKKα, which initiates proteolytic cleavage of p100, the precursor of p52, by phosphorylation at Ser866 and 870. Finally, the RelB/p52 heterodimer can enter the nucleus. TNFR: TNF binding to TNFR1 triggers the association of the adapter protein TNFR1-associated death domain protein (TRADD) to the receptor. Then, TRAF2, TRAF5, and the kinase receptor interacting protein-1 (RIP1) are recruited. RIP1 can activate TAK1 in the typical and NIK in the alternative pathway.
